Drug: Levomethadone hydrochloride
KEGG drug D08122
Also called: L-polamidon (TN)

Properties:
  Formula: C21H27NO. HCl
  Exact mass: 345.1859
  Mol weight: 345.90

Efficacy:
  Analgesic, Opioid receptor agonist, NMDA receptor antagonist

Targets:
  OPRM1
  GRIN (NMDAR)

Pathways of the targets:
  Neuroactive ligand-receptor interaction (hsa04080)
  Glutamatergic synapse (hsa04724)
  Dopaminergic synapse (hsa04728)

Class:
  Neuropsychiatric agent
  DG01498  NMDA receptor antagonist
  DG01564  Opioid receptor agonist
  DG01563  mu-Opioid receptor agonist
  Analgesic
  DG01984  Opioid analgesics

Classification:
  Anatomical Therapeutic Chemical (ATC) classification > N NERVOUS SYSTEM > N07 OTHER NERVOUS SYSTEM DRUGS > N07B DRUGS USED IN ADDICTIVE DISORDERS > N07BC Drugs used in opioid dependence > N07BC05 Levomethadone
  Drug groups > Neuropsychiatric agent > DG01498  NMDA receptor antagonist > DG01002  Levomethadone
  Drug groups > Neuropsychiatric agent > DG01564  Opioid receptor agonist > DG01563  mu-Opioid receptor agonist > DG01002  Levomethadone
  Drug groups > Analgesic > DG01984  Opioid analgesics > DG01002  Levomethadone
  Target-based classification of drugs > G Protein-coupled receptors > Rhodopsin family > Opioid > OPRM1
  Target-based classification of drugs > Ion channels > Ligand-gated ion channels > Glutamate (ionotropic), NMDA > GRIN (NMDAR)

Comment:
  Synthetic opioid
  See Methadone
  ATC code: N07BC05
  Chemical structure group: DG01002

Cross-references:
  CAS: 5967-73-7
  PubChem: 96024812
  LigandBox: D08122
  NIKKAJI: J231.202F
